Tetracycline biosynthesis in Saccharomyces cerevisiae S288C
Subsystem of Smallbone2013 - Yeast metabolic model with modular rate law (BioModels BIOMD0000000472), a genome-scale metabolic model of Saccharomyces cerevisiae S288C. It holds 1 reaction.
The model assigns no subsystems; reactions are grouped by the KEGG pathway of their KEGG reaction, so a group may be only a fragment of its pathway.

- acetyl-CoA + ATP + bicarbonate <=> ADP + malonyl-CoA + phosphate in the cell. acetyl-Coa carboxylase, no gene assigned. KEGG R00742.